MSCs reduce a central profibrotic factor, TGFB1, using STC1 in bleomycin-induced pulmonary fibrosis
Myriad Functions of Stanniocalcin-1 (STC1) Cover Multiple Therapeutic Targets in the Complicated Pathogenesis of Idiopathic Pulmonary Fibrosis (IPF). Shinya Ohkouchi, et al. Clin Med Insights Circ Respir Pulm Med. 2015;9(Suppl 1):91-96. PMC4696838, F2

MSCs reduce a central profibrotic factor, TGF-β1, using STC1 in bleomycin-induced pulmonary fibrosis. The model of our study quoted in Ref. is shown in this figure. Oxidative stress induces ER stress and unfolded protein response (UPR) in AECs and AMs. Continuous UPR causes continuous secretion of TGF-β1 from AECs and AMs. On the other hand, TGF-β1 stimulates MSCs to secrete STC1 through PI3/AKT/mTOR pathway. STC1 increases UCP2 and UCP2 induces a reduction of ER stress through the reduction of ROS in AECs and AMs. Finally, STC1 derived from MSCs reduces the secretion of TGF-β1 from AECs and AMs.Abbreviation: BLM, Bleomycin.

Possible Homo sapiens genes, matched automatically to the figure's text: PI3, MTOR, UCP2, BLM
